CHAF1A (chromatin assembly factor 1, subunit A (p150))
Signalling relations curated in SPIKE. Organism: Homo sapiens.

Member of: CHAF1 (complex); CAF-1 (complex)
Upstream: ATM regulates (effect not stated) CHAF1A by phosphorylation [Matsuoka 2007, PMID 17525332]
Interacts with: YWHAE (Y2H) [PMID 20936779]; YWHAG (Y2H) [PMID 20936779]; YWHAZ (Y2H) [PMID 20936779]; MBD1 (IP) [PMID 15327775, 16713569, 17066076]; ASF1A (Y2H) [PMID 11897662]; H2BC15 (Y2H) [PMID 17145710]; PIK3R1 [PMID 17474147]; PLCG1 [PMID 17474147]; H3 (IP) [PMID 15664198]; CDK2 [PMID 16826239]; ASF1B (Y2H) [PMID 11897662, 17145710, 17353931]; FYN [PMID 17474147]; CDC7 (IP) [PMID 16826239]; CHAF1A [PMID 16826239]; CHAF1A [PMID 16826239]; NCK1 [PMID 17474147]; PCNA (Y2H) [PMID 16826239, 17145710]; CBX1 (IP) [PMID 10549285]; DBF4 (IP) [PMID 16826239]; BLM [PMID 15143166]; CCNA2 [PMID 16826239]; CBX5 (IP) [PMID 10549285]